Ortholog: PhoH-like ATPase
KEGG ortholog K07175
Symbol: phoH2

## Functional classification
- KEGG Orthology (KO) > Not Included in Pathway or Brite > Unclassified: signaling and cellular processes > Signaling proteins

## Genes in model organisms
- Bacillus subtilis subsp. subtilis 168: ylaK
- Mycobacterium tuberculosis H37Rv: phoH2
- Pseudomonas aeruginosa PAO1: PA3919

## Cross-references
- COG: COG1875
